9,10-Dihydroxystearate (cpd20875) in ModelSEED biochemistry

formula C18H35O4, charge -1, mass 316.0; SMILES CCCCCCCCC(O)C(O)CCCCCCCC(=O)[O-]; InChIKey VACHUYIREGFMSP-UHFFFAOYSA-M

Synonyms: 9,10-dihydroxyoctadecanoate

KEGG C19622; ChEBI 85197

Formed in:
- H2O + cis-9,10-Epoxystearic acid <=> 9,10-Dihydroxystearate (rxn16305, EC 3.3.2.-)
Consumed in:
- NADPH + O2 + H+ + 9,10-Dihydroxystearate => H2O + NADP + 9,10,18-Trihydroxystearate (rxn16299, EC 1.14.-.-)